Reaction: UDP (MNXM1102128) + Hyp(4-b1)Ara[(2-b1)Ara](3-a1)Gal(2-b1)Ara (MNXM147488) = UDP-beta-L-arabinopyranose (MNXM1108369) + Hyp(4-b1)Ara[(2-b1)Ara](3-a1)Gal (MNXM147487)
Not balanced or not checked.
Compounds:
- UDP (MNXM1102128; chebi:58223), C9H11N2O12P2, charge -3, SMILES O=C1C=CN([C@@H]2O[C@H](COP(=O)([O-])OP(=O)([O-])[O-])[C@@H](O)[C@H]2O)C(=O)N1
- Hyp(4-b1)Ara[(2-b1)Ara](3-a1)Gal(2-b1)Ara (MNXM147488; biggM:4hproara_ara_galara)
- UDP-beta-L-arabinopyranose (MNXM1108369; chebi:61457), C14H20N2O16P2, charge -2, SMILES O=C1C=CN([C@@H]2O[C@H](COP(=O)([O-])OP(=O)([O-])O[C@H]3OC[C@H](O)[C@H](O)[C@H]3O)[C@@H](O)[C@H]2O)C(=O)N1
- Hyp(4-b1)Ara[(2-b1)Ara](3-a1)Gal (MNXM147487; biggM:4hproara_ara_gal)

The same reaction in each source database:
- ModelSEED: UDP-L-arabinose + Hyp(4-b1)Ara[(2-b1)Ara](3-a1)Gal = UDP + Hyp(4-b1)Ara[(2-b1)Ara](3-a1)Gal(2-b1)Ara

Names: UDP-arabinose:O-glycan 1,2-beta-L-arabinosyltransferase (4hproara(ara)galara); R_B2ARAT3

Source identifiers: ModelSEED rxn35336
MetaNetX MNXR180917
